Chlormethiazole
Danio rerio, Comparative Toxicogenomics Database, MeSH D002719

Effects on cell and tissue processes:
- Chlormethiazole inhibits the reaction [Picrotoxin results in increased chemosensory behavior] (PMID 29499247)
- Chlormethiazole results in decreased chemosensory behavior (PMID 29499247)
- Chlormethiazole inhibits the reaction [Picrotoxin results in increased positive regulation of locomotion involved in locomotory behavior] (PMID 29499247)
- Chlormethiazole results in decreased positive regulation of locomotion involved in locomotory behavior (PMID 29499247)
